A simplified model for canonical HhP
Targeting the Hedgehog Pathway in Cancer: Current Evidence and Future Perspectives. Daniel Girardi, et al. Cells. 2019 Feb;8(2):153. PMC6406365, F1

A simplified model for canonical HhP. (A) The Hedgehog receptor PTCH1 inhibits SMO signaling in the absence of the Hedgehog ligand, which turns off the Hedgehog signaling pathway. (B) In the presence of Hedgehog ligand, PTCH1 stops inhibiting SMO, resulting in the translocation of SMO to the primary cilium. Once activated in the primary cilium, SMO promotes the release of GLI from the SUFU, which allows GLI to enter the nucleus to initiate the transcription program related to HhP. Dysregulation of the HhP has been associated with carcinogenesis.

Automatic matches of the figure's words to Homo sapiens gene names (unchecked): SUFU, PTCH1, SMO
